Reaction catalysed:
- a 2-acyl-sn-glycerol 3-phosphate + an acyl-CoA = a 1,2-diacyl-sn-glycero-3-phosphate + CoA
Rhea reactions: a 2-acyl-sn-glycerol 3-phosphate + an acyl-CoA = a 1,2-diacyl-sn-glycero-3-phosphate + CoA (RHEA:14233)

This is EC 2.3.1.52, 2-acylglycerol-3-phosphate O-acyltransferase.
Class: Transferases (EC 2.-.-.-) > Acyltransferases (EC 2.3.-.-) > Transferring groups other than amino-acyl groups (EC 2.3.1.-)
Comments:
- Saturated acyl-CoA thioesters are the most effective acyl donors.
